acetylsalicylate deacetylase
Rhea reaction RHEA:11752

Enzyme classification: EC 3.1.1.55, acetylsalicylate deacetylase
Equation: acetylsalicylate + H2O = salicylate + acetate + H(+)
Left side:
- acetylsalicylate: CHEBI:13719; formula C9H7O4, charge -1; SMILES CC(=O)Oc1ccccc1C(=O)[O-]
- H2O [water]: CHEBI:15377; formula H2O, charge 0; SMILES O
Right side:
- salicylate: CHEBI:30762; formula C7H5O3, charge -1; SMILES O=C([O-])c1ccccc1O
- acetate: CHEBI:30089; formula C2H3O2, charge -1; SMILES CC(=O)[O-]
- H(+) [hydron]: CHEBI:15378; formula H, charge 1; SMILES [H+]
Reaction SMILES (left to right): CC(=O)OC1=C(C(=O)[O-])C=CC=C1.[H]O[H]>>O=C([O-])C1=C(O)C=CC=C1.CC(=O)[O-].[H+]
Status: approved, chemically balanced.
Gene Ontology function: GO:0047610 acetylsalicylate deacetylase activity
Cross-references: MetaCyc ACETYLSALICYLATE-DEACETYLASE-RXN; Reactome R-HSA-9749609.2; Reactome R-HSA-9749647.2; Reactome R-HSA-9749792.2; MetaCyc ACETYLSALICYLATE-DEACETYLASE-RXN; KEGG R02942

Literature: PMID:2383281, PMID:6704404, PMID:6875867
